Pathway figure: Refined model of how Yersinia pestis produces a transmissible infection in its flea vector
Paper: A refined model of how Yersinia pestis produces a transmissible infection in its flea vector. Amélie Dewitte, et al. PLoS Pathog. 2020 Apr;16(4):e1008440. PMC7185726, F11

Caption: The figure shows the flea blockage rate for mutants lacking D-xylulose (ΔxylAB1), L-xylulose (ΔsgbK-sgbU), arabinose/D-ribulose (ΔaraAB), D- and L-xylulose and arabinose/D-ribulose (ΔaraD1 ΔaraD2 ΔxylB1 ΔxylB2) pathways with or without Rpe (ΔaraD1 ΔaraD2 ΔxylB1 ΔxylB2 Δrpe), gluconate import (ΔidnK1 Δindk2 ΔkdgK) or use via the upper part of the pentose phosphate pathway (Δgnd), ΔtalB, Δrpe or ΔrpiA ΔrpiA2). Grey arrows indicate pathways that are not important for flea blockage. The other reactions are considered to be important for flea blockage because the mutant either (i) does not block fleas (Δrpe and ΔrpiA ΔrpiA2 mutants), (ii) was highly deficient for growth in vitro (ΔtktA) (see supplementary text) or (iii) could not be deleted (ΔprsA), presumably because it is essential (as reported for E. coli). The grey area encloses the enzyme reactions of the pentose phosphate pathway.
